Citrate cycle ( Citrate cycle )

Organism: Homo sapiens
Source: INOH (Pathway Commons 12) IEV_0001415; GO: tricarboxylic acid cycle (GO:0006099)

Contains the pathways:
- ATP + Pyruvic acid + CO2 + H2O = ADP + Oxaloacetic acid + Orthophosphate ( Citrate cycle ) (followed by: )
- NAD+ + (S)-Malic acid = NADH + Oxaloacetic acid ( Citrate cycle ) (followed by: )
- GTP + Oxaloacetic acid = GDP + Phosphoenol-pyruvic acid + CO2 ( Citrate cycle ) (followed by: )
- Citric acid = cis-Aconitic acid + H2O ( Citrate cycle )
- CoA + ATP + Succinic acid = Succinyl-CoA + ADP + Orthophosphate ( Citrate cycle )
- 2-oxoglutarate + [dihydrolipoyllysine-residue succinyltransferase] lipoyllysine = [dihydrolipoyllysine-residue succinyltransferase] S-succinyldihydrolipoyllysine + CO2 ( Citrate cycle )
- CoA + GTP + Succinic acid = Succinyl-CoA + GDP + Orthophosphate ( Citrate cycle )
- NAD+ + Dihydro-lipoamide = NADH + Lipoamide ( Citrate cycle )
- Citric acid = Isocitric acid ( Citrate cycle )
- Succinyl-CoA + Dihydro-lipoamide = CoA + S-Succinyl-dihydro-lipoamide ( Citrate cycle )
- ATP + CoA + Citric acid = ADP + Acetyl-CoA + Oxaloacetic acid + Orthophosphate ( Citrate cycle )
- (S)-Malic acid = Fumaric acid + H2O ( Citrate cycle )
- Citric acid = Isocitric acid ( Citrate cycle )
- NAD+ + Isocitric acid = NADH + 2-Oxo-glutaric acid + CO2 ( Citrate cycle )
- Citric acid = cis-Aconitic acid + H2O ( Citrate cycle )
- Succinic acid + Ubiquinone = Fumaric acid + Ubiquinol ( Citrate cycle )

Steps in order:

Step 1: Transference
Acetyl-CoA + H2O + Oxaloacetic acid => CoA + Citric acid
Takes place in: cell
Catalysed by: CS
Where:
  CoA = coenzyme A

Genes (sub-pathways included) (21): ACLY, ACO1, ACO2, CS, DLD, DLST, FH, IDH3A, IDH3B, IDH3G, MDH1, MDH2, OGDH, PC, PCK1, PCK2, SDHA, SDHB, SUCLA2, SUCLG1, SUCLG2